Kinetic measurements of one enzymatic reaction
Homo sapiens: very-long-chain 3-oxoacyl-CoA synthase (EC 2.3.1.199), ELOVL7 (A1L3X0). Source: Biochemical characterization of the very long-chain fatty acid elongase ELOVL7 (PMID 21959040).
  forward direction; tissue 293T cell; rate law Michaelis-Menten; recombinant; pH 6.5, 37 °C; Km(alpha-Linolenoyl-CoA) 2.6e-06 M, concentration(Malonyl-CoA) 2.73e-05 M, Vmax 5.5e-09 mol s^-1 g^-1
  forward direction; tissue 293T cell; rate law Michaelis-Menten; recombinant; pH 6.5, 37 °C; concentration(alpha-Linolenoyl-CoA) 5e-05 M, Km(Malonyl-CoA) 1.17e-05 M, Vmax 5.167e-09 mol s^-1 g^-1

Reaction: Malonyl-CoA + alpha-Linolenoyl-CoA <-> Coenzyme A + CO2 + (11Z,14Z,17Z)-3-Oxoicosatrienoyl-CoA (SABIO-RK)